Subunit: PLXND1
Organism: Homo sapiens

Complexes listed under this subunit:
NRP2, PLXND1 [ICELLNET; PMID 27880905]
Sema3E-PlexinD1 complex: SEMA3E, PLXND1 [Compleat; PMID 15550623]
SEMA4A-PlexinD1 complex: SEMA4A, PLXND1 [CORUM, Compleat; PMID 17318185]